Data on one enzyme class from the literature (BRENDA) (part 3 of 3)
Function in Mycolicibacterium smegmatis: physiological function (NarB, NarGHJI, dehydrogenase MSMEG_2237 and MSMEG_6816 are not required for nitrate reduction as MSMEG_4206 serves as the sole assimilatory nitrate reductase) [Cardoso 2021]
Substrates and products in Escherichia coli LCB79: nitrate + 2-hydroxy-3-(3-methyl-2-butenyl)-1,4-naphthoquinol -> nitrite + 2-hydroxy-3-(3-methyl-2-butenyl)-1,4-naphthoquinone + H2O [Rothery 2010]; nitrate + reduced benzyl viologen -> nitrite + benzyl viologen [Rothery 2010]
Natural substrates and products in Mycobacterium tuberculosis H37Rv: nitrite + ubiquinone + H2O -> nitrate + ubiquinol [Vazquez-Torres 2016]

Enzyme: EC 1.7.5.1: nitrate reductase (quinone).
Protein in Mycolicibacterium smegmatis: MSMEG_5140 (A0R2J8) (isoform NarG) [Cardoso 2021]
Names used in Mycolicibacterium smegmatis: MSMEG_5140 [Cardoso 2021]; NarG [Cardoso 2021]
Protein in Escherichia coli LCB79: narG (P09152) [Rothery 2010]
Protein in Mycobacterium tuberculosis H37Rv: narG (P9WJQ3) (nitrate reductase alpha subunit) [Vazquez-Torres 2016]
Protein in Salmonella enterica subsp. enterica serovar Typhimurium SL1344: A0A0H3N903 (respiratory nitrate reductase 1 alpha chain) [Rowley 2012]
Protein in Streptomyces coelicolor A3(2): studied in [Fischer 2010]
Protein in Paracoccus denitrificans Pd 1222: Pden_4236 (A1B9V6) (i.e. respiratory nitrite reductase subunit NarG) [Pinchbeck 2019]
Protein in Mycolicibacterium smegmatis ATCC 700084: MSMEG_5140 (A0R2J8) (isoform NarG) [Cardoso 2021]

References:
[Rothery 2010] Rothery, R.A.; Bertero, M.G.; Spreter, T.; Bouromand, N.; Strynadka, N.C.; Weiner, J.H. Protein crystallography reveals a role for the FS0 cluster of Escherichia coli nitrate reductase A (NarGHI) in enzyme maturation (2010), J. Biol. Chem., 285, 8801-8807.
[Rowley 2012] Rowley, G.; Hensen, D.; Felgate, H.; Arkenberg, A.; Appia-Ayme, C.; Prior, K.; Harrington, C.; Field, S.J.; Butt, J.N.; Baggs, E.; Richardson, D.J. Resolving the contributions of the membrane-bound and periplasmic nitrate reductase systems to nitric oxide and nitrous oxide production in Salmonella enterica serovar Typhimurium (2012), Biochem. J., 441, 755-762.
[Fischer 2010] Fischer, M.; Alderson, J.; Van Keulen, G.; White, J.; Sawers, R. The obligate aerobe Streptomyces coelicolor A3(2) synthesizes three active respiratory nitrate reductases (2010), Microbiology, 156, 3166-3179.
[Vazquez-Torres 2016] Vazquez-Torres, A.; Baeumler, A.J. Nitrate, nitrite and nitric oxide reductases from the last universal common ancestor to modern bacterial pathogens (2016), Curr. Opin. Microbiol., 29, 1-8 .
[Pinchbeck 2019] Pinchbeck, B.J.; Soriano-Laguna, M.J.; Sullivan, M.J.; Luque-Almagro, V.M.; Rowley, G.; Ferguson, S.J.; Roldan, M.D.; Richardson, D.J.; Gates, A.J. A dual functional redox enzyme maturation protein for respiratory and assimilatory nitrate reductases in bacteria (2019), Mol. Microbiol., 111, 1592-1603 .
[Cardoso 2021] Cardoso, N.C.; Papadopoulos, A.O.; Kana, B.D. Mycobacterium smegmatis does not display functional redundancy in nitrate reductase enzymes (2021), PLoS ONE, 16, e0245745 .